geranylgeranyl-diphosphate:isopentenyl-diphosphate transtransferase (adding 5 isopentenyl units)
KEGG reaction R09251

## Equation
Geranylgeranyl diphosphate + 5 Isopentenyl diphosphate <=> all-trans-Nonaprenyl diphosphate + 5 Diphosphate

## Compounds
* Diphosphate (C00013, H4P2O7)
* Isopentenyl diphosphate (C00129, C5H12O7P2)
* Geranylgeranyl diphosphate (C00353, C20H36O7P2)
* all-trans-Nonaprenyl diphosphate (C04145, C45H76O7P2)

## Substrate-product pairs
* Isopentenyl diphosphate / all-trans-Nonaprenyl diphosphate (RC00279)

## Pathways
* Terpenoid backbone biosynthesis (map00900)
* Biosynthesis of secondary metabolites (map01110)

## Enzymes
* all-trans-nonaprenyl diphosphate synthase [geranylgeranyl-diphosphate specific] (EC 2.5.1.85)

## Orthologs
* all-trans-nonaprenyl-diphosphate synthase (SPS, sds, K05356): Arabidopsis SPS2, SPS1

## Comment
* 5-step reaction (see R07475+R05613+R05612+R05611+R07267)

## Cross-references
* RHEA: 27597
